C9ORF78: pathway-derived functional interactions
Reactome functional interaction network. Organism: Homo sapiens.

- C9ORF78 acts on [catalysis, same complex, shared input] ACIN1.
- C9ORF78 acts on [catalysis, shared input] CWF19L2, GCFC2, TFIP11.
- C9ORF78 acts on and is acted on by [catalysis, same complex, shared input] DHX15.
- C9ORF78 is acted on by [catalysis, same complex, shared input] ALYREF, AQR, BCAS2, BUD31, CACTIN, CASC3, CCDC12, CDC40, CDC5L, CHERP, CRNKL1, CTNNBL1, CWC15, CWC22, DDX41, DDX46, DDX5, DHX8, EFTUD2, EIF4A3, FAM32A, FAM50A, FUS, GTF2F1, GTF2F2, HNRNPA1, HNRNPA2B1, HNRNPA3, HNRNPC, HNRNPD, HNRNPF, HNRNPH1, HNRNPH2, HNRNPK, HNRNPL, HNRNPM, HNRNPR, HNRNPU, HSPA8, ISY1, MAGOH, MAGOHB, NCBP1, NCBP2, PCBP1, PCBP2, PHF5A, PLRG1, PNN, POLR2A, POLR2B, POLR2C, POLR2D, POLR2E, POLR2F, POLR2G, POLR2H, POLR2I, POLR2J, POLR2K, POLR2L, PPIE, PPIG, PPIL1, PPIL3, PPWD1, PQBP1, PRCC, PRKRIP1, PRPF19, PRPF8, PTBP1, PUF60, RBM10, RBM17, RBM22, RBM8A, RBMX, RNPS1, SAP18, SDE2, SLU7, SMNDC1, SNRNP200, SNRNP40, SNRPA1, SNRPB, SNRPB2, SNRPD1, SNRPD2, SNRPD3, SNRPE, SNRPF, SNRPG, SNRPN, SNW1, SRRM1, SRRM2, SRRT, SRSF1, SRSF10, SRSF11, SRSF12, SRSF2, SRSF3, SRSF4, SRSF5, SRSF6, SRSF7, SRSF8, SRSF9, STEEP1, SYF2, TRA2B, U2SURP, UPF3B, WBP11, XAB2, YBX1, ZNF830.
- C9ORF78 is acted on by [catalysis, shared input] DDX39B, MTREX, PPIL2, PPIL4, PRPF18.
- C9ORF78 is functionally linked, without direction, to [same complex, shared input] LENG1, NKAP.